Ligand: enicepatide
Type: peptide

Targets:
GIP receptor [GIPR] (agonist; pEC50 8.6; human; PMID 41319798)
GLP-1 receptor [GLP1R] (agonist; pEC50 10.1; human; PMID 41319798)